# H+-transporting two-sector ATPase
EC 7.1.2.2
Class: Translocases > Catalysing the translocation of protons > Linked to the hydrolysis of a nucleoside triphosphate
Systematic name: ATP phosphohydrolase (two-sector, H+-transporting)
Also called: ATP synthase; F1-ATPase; FoF1-ATPase; H+-transporting ATPase; mitochondrial ATPase; coupling factors (Fo, F1 and CF1); chloroplast ATPase; bacterial Ca2+/Mg2+ ATPase

Reaction:
ATP + H2O + 4 H+[side 1] = ADP + phosphate + 4 H+[side 2]

Reactions in KEGG:
ATP + H2O <=> ADP + Orthophosphate (R00086)

Substrates:
ATP; H2O; H+[side 1]

Products:
ADP; phosphate; H+[side 2]

Pathways:
Oxidative phosphorylation (map00190)
Photosynthesis (map00195)
Metabolic pathways (map01100)

Comment:
A multisubunit non-phosphorylated ATPase that is involved in the transport of ions. Large enzymes of mitochondria, chloroplasts and bacteria with a membrane sector (Fo, Vo, Ao) and a cytoplasmic-compartment sector (F1, V1, A1). The F-type enzymes of the inner mitochondrial and thylakoid membranes act as ATP synthases. All of the enzymes included here operate in a rotational mode, where the extramembrane sector (containing 3 alpha- and 3 beta-subunits) is connected via the delta-subunit to the membrane sector by several smaller subunits. Within this complex, the gamma- and epsilon-subunits, as well as the 9--12 c subunits rotate by consecutive 120_degree_ angles and perform parts of ATP synthesis. This movement is driven by the H+ electrochemical potential gradient. The V-type (in vacuoles and clathrin-coated vesicles) and A-type (archaeal) enzymes have a similar structure but, under physiological conditions, they pump H+ rather than synthesize ATP.

Orthologs:
V-type H+-transporting ATPase subunit A (ATPeV1A, ATP6A, K02145): human ATP6V1A; budding yeast VMA1; Arabidopsis VHA-A
F-type H+/Na+-transporting ATPase subunit alpha (ATPF1A, atpA, K02111): Arabidopsis atpA; E. coli atpA
V/A-type H+/Na+-transporting ATPase subunit A (ATPVA, ntpA, K02117)
F-type H+/Na+-transporting ATPase subunit beta (ATPF1B, atpD, K02112): Arabidopsis atpB; E. coli atpD
F-type H+-transporting ATPase subunit beta (ATPeF1B, ATP5B, K02133): human ATP5F1B; budding yeast ATP2; Arabidopsis AT5G08670, AT5G08680, AT5G08690

History:
EC 7.1.2.2 created 1984 as EC 3.6.1.34, transferred 2000 to EC 3.6.3.14, transferred 2018 to EC 7.1.2.2

References:
Perlin DS et al. H+/ATP stoichiometry of proton pumps from Neurospora crassa and Escherichia coli. Arch Biochem Biophys 248:53-61 (1986) PMID:2425739
Boyer PD. The binding change mechanism for ATP synthase--some probabilities and possibilities. Biochim Biophys Acta 1140:215-50 (1993) PMID:8417777
Abrahams JP et al. Structure at 2.8 A resolution of F1-ATPase from bovine heart mitochondria. Nature 370:621-8 (1994) PMID:8065448
Blair A et al. Phylogenetic analyses of the homologous transmembrane channel-forming proteins of the F0F1-ATPases of bacteria, chloroplasts and mitochondria. Microbiology 142 ( Pt 1):17-32 (1996) PMID:8581162
Noji H et al. Direct observation of the rotation of F1-ATPase. Nature 386:299-302 (1997) PMID:9069291
Turina P et al. H+/ATP ratio of proton transport-coupled ATP synthesis and hydrolysis catalysed by CF0F1-liposomes. EMBO J 22:418-26 (2003) PMID:12554643
